Phase I biotransformations, non-P450
Equus caballus pathway, WikiPathways WP1213
This pathway was inferred from Homo sapiens pathway WP136 (r95126)] with a 100.0% conversion rate.
Classified as: cytochrome P450-independent phase I biotransformation pathway

This pathway lists several phase 1 biotransformations and their related enzymes.

Steps of the pathway:
- (thio esters, carboxylic acid esters, amides) leads to OH; OH; OH (thio esters, amides, carboxylic acid esters) (stimulated by (CES5A, ESD, LIPA, CES2, CES1))
- Phosphoric acid esters leads to OH (Phosphoric acid esters) (stimulated by (PON3, PON2, PON1))

Gene products (8): CES5A, ESD, LIPA, PON3, CES2, PON2, CES1, PON1

Small molecules: thio esters (CHEBI:51277), Phosphoric acid esters (CHEBI:37734), carboxylic acid esters (CHEBI:33308), amides (CHEBI:32988)

Diagram labels: Hydrolysis
References:
- Klaassen, C.D. et al. (2003) Casarett & Doull's Essentials of Toxicology . ISBN 978-0-07-138914-3